Lipopolysaccharides (part 12 of 46)
Homo sapiens, Comparative Toxicogenomics Database, MeSH D008070

- [Lipopolysaccharides co-treated with Resveratrol] results in decreased expression of ENC1 mRNA (PMID 26667767)
- Plant Extracts affects the reaction [Lipopolysaccharides affects the expression of ENC1 mRNA] (PMID 28070326)
- [S-(1,2-dichlorovinyl)cysteine affects the susceptibility to Lipopolysaccharides] which results in increased expression of ENG mRNA (PMID 35811015)
- [S-(1,2-dichlorovinyl)cysteine co-treated with Lipopolysaccharides] results in decreased expression of ENHO mRNA (PMID 35811015)
- [S-(1,2-dichlorovinyl)cysteine co-treated with Lipopolysaccharides] results in increased expression of ENPP2 mRNA (PMID 35811015)
- [S-(1,2-dichlorovinyl)cysteine co-treated with Lipopolysaccharides] results in increased expression of ENTPD2 mRNA (PMID 35811015)
- S-(1,2-dichlorovinyl)cysteine inhibits the reaction [Lipopolysaccharides results in increased expression of ENTPD2 mRNA] (PMID 35811015)
- [S-(1,2-dichlorovinyl)cysteine affects the susceptibility to Lipopolysaccharides] which results in increased expression of EOMES mRNA (PMID 35811015)
- [S-(1,2-dichlorovinyl)cysteine co-treated with Lipopolysaccharides] results in decreased expression of EOMES mRNA (PMID 35811015)
- [S-(1,2-dichlorovinyl)cysteine co-treated with Lipopolysaccharides] results in decreased expression of EPB41L1 mRNA (PMID 35811015)
- [S-(1,2-dichlorovinyl)cysteine affects the susceptibility to Lipopolysaccharides] which results in increased expression of EPB41L3 mRNA (PMID 35811015)
- [S-(1,2-dichlorovinyl)cysteine affects the susceptibility to Lipopolysaccharides] which results in increased expression of EPCIP-AS1 mRNA (PMID 35811015)
- [S-(1,2-dichlorovinyl)cysteine affects the susceptibility to Lipopolysaccharides] which results in increased expression of EPGN mRNA (PMID 35811015)
- [S-(1,2-dichlorovinyl)cysteine affects the susceptibility to Lipopolysaccharides] which results in increased expression of EPHA10 mRNA (PMID 35811015)
- [NAT10 protein affects the susceptibility to Lipopolysaccharides] which affects the expression of EPHA2 mRNA (PMID 35877022)
- [S-(1,2-dichlorovinyl)cysteine affects the susceptibility to Lipopolysaccharides] which results in increased expression of EPHA3 mRNA (PMID 35811015)
- [S-(1,2-dichlorovinyl)cysteine co-treated with Lipopolysaccharides] results in decreased expression of EPHA3 mRNA (PMID 35811015)
- [S-(1,2-dichlorovinyl)cysteine co-treated with Lipopolysaccharides] results in decreased expression of EPHB2 mRNA (PMID 35811015)
- [S-(1,2-dichlorovinyl)cysteine affects the susceptibility to Lipopolysaccharides] which results in increased expression of EPHB3 mRNA (PMID 35811015)
- [Lipopolysaccharides co-treated with Resveratrol] results in increased expression of EPHX2 mRNA (PMID 26667767)
- [S-(1,2-dichlorovinyl)cysteine affects the susceptibility to Lipopolysaccharides] which results in increased expression of EPHX4 mRNA (PMID 35811015)
- [S-(1,2-dichlorovinyl)cysteine co-treated with Lipopolysaccharides] results in decreased expression of EPHX4 mRNA (PMID 35811015)
- [S-(1,2-dichlorovinyl)cysteine affects the susceptibility to Lipopolysaccharides] which results in increased expression of EPOP mRNA (PMID 35811015)
- [S-(1,2-dichlorovinyl)cysteine co-treated with Lipopolysaccharides] results in increased expression of EPOP mRNA (PMID 35811015)
- [S-(1,2-dichlorovinyl)cysteine affects the susceptibility to Lipopolysaccharides] which results in increased expression of EPOR mRNA (PMID 35811015)
- [S-(1,2-dichlorovinyl)cysteine affects the susceptibility to Lipopolysaccharides] which results in increased expression of EPPK1 mRNA (PMID 35811015)
- coenzyme Q10 inhibits the reaction [Lipopolysaccharides results in increased expression of EPS15 mRNA] (PMID 21370964)
- [S-(1,2-dichlorovinyl)cysteine affects the susceptibility to Lipopolysaccharides] which results in increased expression of EPS15P1 mRNA (PMID 35811015)
- S-(1,2-dichlorovinyl)cysteine inhibits the reaction [Lipopolysaccharides results in increased expression of EPSTI1 mRNA] (PMID 35811015)
- [S-(1,2-dichlorovinyl)cysteine affects the susceptibility to Lipopolysaccharides] which results in increased expression of ERC2 mRNA (PMID 35811015)
- [S-(1,2-dichlorovinyl)cysteine co-treated with Lipopolysaccharides] results in increased expression of ERC2 mRNA (PMID 35811015)
- [usnic acid co-treated with Lipopolysaccharides] results in decreased expression of ERCC1 mRNA (PMID 22777745)
- [S-(1,2-dichlorovinyl)cysteine affects the susceptibility to Lipopolysaccharides] which results in increased expression of EREG mRNA (PMID 35811015)
- [S-(1,2-dichlorovinyl)cysteine co-treated with Lipopolysaccharides] results in increased expression of EREG mRNA (PMID 35811015)
- S-(1,2-dichlorovinyl)cysteine inhibits the reaction [Lipopolysaccharides results in increased expression of ERG mRNA] (PMID 35811015)
- [NAT10 protein affects the susceptibility to Lipopolysaccharides] which affects the expression of ERH mRNA (PMID 35877022)
- [S-(1,2-dichlorovinyl)cysteine affects the susceptibility to Lipopolysaccharides] which results in increased expression of ERICD mRNA (PMID 35811015)
- [S-(1,2-dichlorovinyl)cysteine co-treated with Lipopolysaccharides] results in increased expression of ERICH2 mRNA (PMID 35811015)
- [S-(1,2-dichlorovinyl)cysteine affects the susceptibility to Lipopolysaccharides] which results in increased expression of ERICH3 mRNA (PMID 35811015)
- [S-(1,2-dichlorovinyl)cysteine affects the susceptibility to Lipopolysaccharides] which results in increased expression of ERICH5 mRNA (PMID 35811015)
- [S-(1,2-dichlorovinyl)cysteine co-treated with Lipopolysaccharides] results in increased expression of ERICH5 mRNA (PMID 35811015)
- ginsenoside Rg1 inhibits the reaction [Lipopolysaccharides results in increased expression of ERN1 protein] (PMID 30918470)
- ERRFI1 protein affects the reaction [MIR152 mRNA affects the reaction [Lipopolysaccharides results in increased expression of TNF mRNA]] (PMID 32583487)
- MIR152 mRNA affects the reaction [Lipopolysaccharides results in decreased expression of ERRFI1 protein] (PMID 32583487)
- S-(1,2-dichlorovinyl)cysteine inhibits the reaction [Lipopolysaccharides results in increased expression of ERVMER34-1 mRNA] (PMID 35811015)
- [S-(1,2-dichlorovinyl)cysteine co-treated with Lipopolysaccharides] results in decreased expression of ESAM mRNA (PMID 35811015)
- [Acetaminophen co-treated with Lipopolysaccharides] results in decreased expression of ETFA mRNA (PMID 31059760)
- [Acetaminophen co-treated with Lipopolysaccharides] results in decreased expression of ETFB mRNA (PMID 31059760)
- [Acetaminophen co-treated with Lipopolysaccharides] results in decreased expression of ETFDH mRNA (PMID 31059760)
- [NAT10 protein affects the susceptibility to Lipopolysaccharides] which affects the expression of ETS2 mRNA (PMID 35877022)
- [S-(1,2-dichlorovinyl)cysteine affects the susceptibility to Lipopolysaccharides] which results in increased expression of ETV1 mRNA (PMID 35811015)
- [S-(1,2-dichlorovinyl)cysteine co-treated with Lipopolysaccharides] results in decreased expression of ETV1 mRNA (PMID 35811015)
- coenzyme Q10 inhibits the reaction [Lipopolysaccharides results in increased expression of ETV3 mRNA] (PMID 21370964)
- [S-(1,2-dichlorovinyl)cysteine affects the susceptibility to Lipopolysaccharides] which results in increased expression of ETV3 mRNA (PMID 35811015)
- [S-(1,2-dichlorovinyl)cysteine co-treated with Lipopolysaccharides] results in increased expression of ETV3 mRNA (PMID 35811015)
- [S-(1,2-dichlorovinyl)cysteine affects the susceptibility to Lipopolysaccharides] which results in increased expression of ETV3L mRNA (PMID 35811015)
- [S-(1,2-dichlorovinyl)cysteine co-treated with Lipopolysaccharides] results in increased expression of ETV3L mRNA (PMID 35811015)
- [Lipopolysaccharides co-treated with Resveratrol] results in decreased expression of ETV4 mRNA (PMID 26667767)
- [S-(1,2-dichlorovinyl)cysteine affects the susceptibility to Lipopolysaccharides] which results in increased expression of ETV5 mRNA (PMID 35811015)
- S-(1,2-dichlorovinyl)cysteine inhibits the reaction [Lipopolysaccharides results in increased expression of ETV7 mRNA] (PMID 35811015)
- [S-(1,2-dichlorovinyl)cysteine affects the susceptibility to Lipopolysaccharides] which results in increased expression of ETV7-AS1 mRNA (PMID 35811015)
- [S-(1,2-dichlorovinyl)cysteine co-treated with Lipopolysaccharides] results in increased expression of EVA1A mRNA (PMID 35811015)
- S-(1,2-dichlorovinyl)cysteine inhibits the reaction [Lipopolysaccharides results in increased expression of EVA1A mRNA] (PMID 35811015)
- [S-(1,2-dichlorovinyl)cysteine affects the susceptibility to Lipopolysaccharides] which results in increased expression of EVI2A mRNA (PMID 35811015)
- [S-(1,2-dichlorovinyl)cysteine affects the susceptibility to Lipopolysaccharides] which results in increased expression of EVI2B mRNA (PMID 35811015)
- [S-(1,2-dichlorovinyl)cysteine co-treated with Lipopolysaccharides] results in decreased expression of EVPL mRNA (PMID 35811015)
- [S-(1,2-dichlorovinyl)cysteine affects the susceptibility to Lipopolysaccharides] which results in increased expression of EXOC1L mRNA (PMID 35811015)
- [S-(1,2-dichlorovinyl)cysteine affects the susceptibility to Lipopolysaccharides] which results in increased expression of EXOC3L2 mRNA (PMID 35811015)
- [S-(1,2-dichlorovinyl)cysteine co-treated with Lipopolysaccharides] results in decreased expression of EXOC3L2 mRNA (PMID 35811015)
- [S-(1,2-dichlorovinyl)cysteine affects the susceptibility to Lipopolysaccharides] which results in increased expression of EXOC3L4 mRNA (PMID 35811015)
- [S-(1,2-dichlorovinyl)cysteine affects the susceptibility to Lipopolysaccharides] which results in increased expression of EXT1 mRNA (PMID 35811015)
- [S-(1,2-dichlorovinyl)cysteine affects the susceptibility to Lipopolysaccharides] which results in increased expression of EZH2 mRNA (PMID 35811015)
- [S-(1,2-dichlorovinyl)cysteine affects the susceptibility to Lipopolysaccharides] which results in increased expression of F2R mRNA (PMID 35811015)
- [S-(1,2-dichlorovinyl)cysteine co-treated with Lipopolysaccharides] results in decreased expression of F2R mRNA (PMID 35811015)
- [S-(1,2-dichlorovinyl)cysteine co-treated with Lipopolysaccharides] results in increased expression of F2RL2 mRNA (PMID 35811015)
- [S-(1,2-dichlorovinyl)cysteine co-treated with Lipopolysaccharides] results in decreased expression of F2RL3 mRNA (PMID 35811015)
- 3-((O-6-deoxymannopyranosyl-1-2-O-(xylopyranosyl-1-3)arabinopyranosyl)oxy)-21-glucopyranosyloxy-20-hydroxydammar-24-en-19-al inhibits the reaction [Lipopolysaccharides results in increased activity of F3 protein] (PMID 17141290)
- 3-((O-6-deoxymannopyranosyl-1-2-O-(xylopyranosyl-1-3)arabinopyranosyl)oxy)-21-glucopyranosyloxy-20-hydroxydammar-24-en-19-al inhibits the reaction [Lipopolysaccharides results in increased expression of F3 mRNA] (PMID 17141290)
- 3-((O-6-deoxymannopyranosyl-1-2-O-(xylopyranosyl-1-3)arabinopyranosyl)oxy)-21-glucopyranosyloxy-20-hydroxydammar-24-en-19-al inhibits the reaction [Lipopolysaccharides results in increased expression of F3 protein] (PMID 17141290)
- Fluvastatin inhibits the reaction [Lipopolysaccharides promotes the reaction [[REL protein binds to RELA protein] which binds to F3 promoter]] (PMID 9081680)
- Lipopolysaccharides promotes the reaction [[REL protein binds to RELA protein] which binds to F3 promoter] (PMID 9081680)
- MK-886 inhibits the reaction [3-((O-6-deoxymannopyranosyl-1-2-O-(xylopyranosyl-1-3)arabinopyranosyl)oxy)-21-glucopyranosyloxy-20-hydroxydammar-24-en-19-al inhibits the reaction [Lipopolysaccharides results in increased activity of F3 protein]] (PMID 17141290)
- MK-886 inhibits the reaction [pirinixic acid inhibits the reaction [Lipopolysaccharides results in increased activity of F3 protein]] (PMID 17141290)
- notoginsenoside R1 inhibits the reaction [Lipopolysaccharides results in increased expression of F3 mRNA] (PMID 9102164)
- notoginsenoside R1 inhibits the reaction [Lipopolysaccharides results in increased expression of F3 protein] (PMID 9102164)
- ochratoxin A inhibits the reaction [Lipopolysaccharides results in increased activity of F3 protein] (PMID 18289624)
- ochratoxin A inhibits the reaction [Lipopolysaccharides results in increased expression of F3 mRNA] (PMID 18289624)
- ochratoxin A inhibits the reaction [Lipopolysaccharides results in increased expression of F3 protein] (PMID 18289624)
- pirinixic acid inhibits the reaction [Lipopolysaccharides results in increased activity of F3 protein] (PMID 17141290)
- pirinixic acid inhibits the reaction [Lipopolysaccharides results in increased expression of F3 mRNA] (PMID 17141290)
- pirinixic acid inhibits the reaction [Lipopolysaccharides results in increased expression of F3 protein] (PMID 17141290)
- PPARA protein affects the reaction [3-((O-6-deoxymannopyranosyl-1-2-O-(xylopyranosyl-1-3)arabinopyranosyl)oxy)-21-glucopyranosyloxy-20-hydroxydammar-24-en-19-al inhibits the reaction [Lipopolysaccharides results in increased activity of F3 protein]] (PMID 17141290)
- PPARA protein affects the reaction [pirinixic acid inhibits the reaction [Lipopolysaccharides results in increased activity of F3 protein]] (PMID 17141290)
- pyrrolidine dithiocarbamic acid inhibits the reaction [Lipopolysaccharides results in increased activity of F3 protein] (PMID 17141290)
- pyrrolidine dithiocarbamic acid inhibits the reaction [Lipopolysaccharides results in increased expression of F3 mRNA] (PMID 17141290)
- pyrrolidine dithiocarbamic acid inhibits the reaction [Lipopolysaccharides results in increased expression of F3 protein] (PMID 17141290)
- Quercetin inhibits the reaction [Lipopolysaccharides results in increased activity of F3 protein] (PMID 12871381)
- Resveratrol inhibits the reaction [Lipopolysaccharides results in increased activity of F3 protein] (PMID 12871381)
- Resveratrol inhibits the reaction [Lipopolysaccharides results in increased expression of F3] (PMID 11858183)
- Simvastatin inhibits the reaction [Lipopolysaccharides results in increased expression of F3 protein] (PMID 15824212)
- [S-(1,2-dichlorovinyl)cysteine affects the susceptibility to Lipopolysaccharides] which results in increased expression of F8A3 mRNA (PMID 35811015)
- [NAT10 protein affects the susceptibility to Lipopolysaccharides] which affects the expression of FABP5P7 mRNA (PMID 35877022)
- [S-(1,2-dichlorovinyl)cysteine co-treated with Lipopolysaccharides] results in increased expression of FABP6 mRNA (PMID 35811015)
- [NAT10 protein affects the susceptibility to Lipopolysaccharides] which affects the expression of FADD mRNA (PMID 35877022)
- [S-(1,2-dichlorovinyl)cysteine affects the susceptibility to Lipopolysaccharides] which results in increased expression of FALEC mRNA (PMID 35811015)
- [S-(1,2-dichlorovinyl)cysteine co-treated with Lipopolysaccharides] results in decreased expression of FAM111B mRNA (PMID 35811015)
- [S-(1,2-dichlorovinyl)cysteine affects the susceptibility to Lipopolysaccharides] which results in increased expression of FAM124B mRNA (PMID 35811015)
- [S-(1,2-dichlorovinyl)cysteine affects the susceptibility to Lipopolysaccharides] which results in increased expression of FAM131B mRNA (PMID 35811015)
- [S-(1,2-dichlorovinyl)cysteine co-treated with Lipopolysaccharides] results in decreased expression of FAM131B mRNA (PMID 35811015)
- [Lipopolysaccharides co-treated with Resveratrol] results in decreased expression of FAM135A mRNA (PMID 26667767)
- [S-(1,2-dichlorovinyl)cysteine affects the susceptibility to Lipopolysaccharides] which results in increased expression of FAM135B mRNA (PMID 35811015)
- [S-(1,2-dichlorovinyl)cysteine co-treated with Lipopolysaccharides] results in decreased expression of FAM135B mRNA (PMID 35811015)
- [S-(1,2-dichlorovinyl)cysteine co-treated with Lipopolysaccharides] results in increased expression of FAM151A mRNA (PMID 35811015)
- [S-(1,2-dichlorovinyl)cysteine affects the susceptibility to Lipopolysaccharides] which results in increased expression of FAM169A mRNA (PMID 35811015)
- [S-(1,2-dichlorovinyl)cysteine affects the susceptibility to Lipopolysaccharides] which results in increased expression of FAM177B mRNA (PMID 35811015)
- [S-(1,2-dichlorovinyl)cysteine co-treated with Lipopolysaccharides] results in increased expression of FAM177B mRNA (PMID 35811015)
- [S-(1,2-dichlorovinyl)cysteine affects the susceptibility to Lipopolysaccharides] which results in increased expression of FAM184B mRNA (PMID 35811015)
- [S-(1,2-dichlorovinyl)cysteine co-treated with Lipopolysaccharides] results in decreased expression of FAM184B mRNA (PMID 35811015)
- [S-(1,2-dichlorovinyl)cysteine affects the susceptibility to Lipopolysaccharides] which results in increased expression of FAM20A mRNA (PMID 35811015)
- [S-(1,2-dichlorovinyl)cysteine co-treated with Lipopolysaccharides] results in decreased expression of FAM20A mRNA (PMID 35811015)
- [S-(1,2-dichlorovinyl)cysteine affects the susceptibility to Lipopolysaccharides] which results in increased expression of FAM20C mRNA (PMID 35811015)
- [S-(1,2-dichlorovinyl)cysteine co-treated with Lipopolysaccharides] results in decreased expression of FAM20C mRNA (PMID 35811015)
- [S-(1,2-dichlorovinyl)cysteine affects the susceptibility to Lipopolysaccharides] which results in increased expression of FAM210B mRNA (PMID 35811015)
- [S-(1,2-dichlorovinyl)cysteine co-treated with Lipopolysaccharides] results in decreased expression of FAM210B mRNA (PMID 35811015)
- [S-(1,2-dichlorovinyl)cysteine affects the susceptibility to Lipopolysaccharides] which results in increased expression of FAM217B mRNA (PMID 35811015)
- [S-(1,2-dichlorovinyl)cysteine co-treated with Lipopolysaccharides] results in decreased expression of FAM225A mRNA (PMID 35811015)
- [S-(1,2-dichlorovinyl)cysteine affects the susceptibility to Lipopolysaccharides] which results in increased expression of FAM227B mRNA (PMID 35811015)
- [S-(1,2-dichlorovinyl)cysteine affects the susceptibility to Lipopolysaccharides] which results in increased expression of FAM229B mRNA (PMID 35811015)
- [S-(1,2-dichlorovinyl)cysteine affects the susceptibility to Lipopolysaccharides] which results in increased expression of FAM241A mRNA (PMID 35811015)
- [S-(1,2-dichlorovinyl)cysteine affects the susceptibility to Lipopolysaccharides] which results in increased expression of FAM27B mRNA (PMID 35811015)
- [S-(1,2-dichlorovinyl)cysteine affects the susceptibility to Lipopolysaccharides] which results in increased expression of FAM49A mRNA (PMID 35811015)
- [S-(1,2-dichlorovinyl)cysteine affects the susceptibility to Lipopolysaccharides] which results in increased expression of FAM53B mRNA (PMID 35811015)
- [S-(1,2-dichlorovinyl)cysteine affects the susceptibility to Lipopolysaccharides] which results in increased expression of FAM78A mRNA (PMID 35811015)
- [S-(1,2-dichlorovinyl)cysteine affects the susceptibility to Lipopolysaccharides] which results in increased expression of FAM81B mRNA (PMID 35811015)
- [S-(1,2-dichlorovinyl)cysteine co-treated with Lipopolysaccharides] results in increased expression of FAM81B mRNA (PMID 35811015)
- [S-(1,2-dichlorovinyl)cysteine affects the susceptibility to Lipopolysaccharides] which results in increased expression of FAM95C mRNA (PMID 35811015)
- [S-(1,2-dichlorovinyl)cysteine co-treated with Lipopolysaccharides] results in increased expression of FAM95C mRNA (PMID 35811015)
- FANCA mRNA alternative form affects the reaction [Lipopolysaccharides results in decreased expression of MIR17 mRNA] (PMID 37483096)
- FANCA mRNA alternative form affects the reaction [Lipopolysaccharides results in decreased expression of PCNA protein] (PMID 37483096)
- FANCA mRNA alternative form affects the reaction [Lipopolysaccharides results in increased secretion of IL1B protein] (PMID 37483096)
- FANCA mRNA alternative form affects the reaction [Lipopolysaccharides results in increased secretion of IL6 protein] (PMID 37483096)
- FANCA mRNA alternative form affects the reaction [Lipopolysaccharides results in increased secretion of TNF protein] (PMID 37483096)
- FANCA mRNA alternative form inhibits the reaction [Lipopolysaccharides results in increased expression of TRPM7 protein] (PMID 37483096)
- MIR17 affects the reaction [FANCA mRNA alternative form affects the reaction [Lipopolysaccharides results in increased secretion of IL1B protein]] (PMID 37483096)
- MIR17 affects the reaction [FANCA mRNA alternative form affects the reaction [Lipopolysaccharides results in increased secretion of IL6 protein]] (PMID 37483096)
- MIR17 affects the reaction [FANCA mRNA alternative form affects the reaction [Lipopolysaccharides results in increased secretion of TNF protein]] (PMID 37483096)
- MIR17 affects the reaction [FANCA mRNA alternative form inhibits the reaction [Lipopolysaccharides results in increased expression of TRPM7 protein]] (PMID 37483096)
- PCNA affects the reaction [FANCA mRNA alternative form affects the reaction [Lipopolysaccharides results in decreased expression of PCNA protein]] (PMID 37483096)
- [S-(1,2-dichlorovinyl)cysteine co-treated with Lipopolysaccharides] results in decreased expression of FANCE mRNA (PMID 35811015)
- [S-(1,2-dichlorovinyl)cysteine affects the susceptibility to Lipopolysaccharides] which results in increased expression of FANK1 mRNA (PMID 35811015)
- [S-(1,2-dichlorovinyl)cysteine co-treated with Lipopolysaccharides] results in decreased expression of FAP mRNA (PMID 35811015)
- [S-(1,2-dichlorovinyl)cysteine co-treated with Lipopolysaccharides] results in decreased expression of FAR2 mRNA (PMID 35811015)
- [Acetaminophen co-treated with Lipopolysaccharides] results in decreased expression of FARS2 mRNA (PMID 31059760)
- S-(1,2-dichlorovinyl)cysteine inhibits the reaction [Lipopolysaccharides results in increased expression of FAS mRNA] (PMID 35811015)
- [usnic acid co-treated with Lipopolysaccharides] results in decreased expression of FASLG mRNA (PMID 22777745)
- [NAT10 protein affects the susceptibility to Lipopolysaccharides] which affects the expression of FASN mRNA (PMID 35877022)
- [S-(1,2-dichlorovinyl)cysteine affects the susceptibility to Lipopolysaccharides] which results in increased expression of FAT2 mRNA (PMID 35811015)
- [S-(1,2-dichlorovinyl)cysteine co-treated with Lipopolysaccharides] results in increased expression of FAT2 mRNA (PMID 35811015)
- [S-(1,2-dichlorovinyl)cysteine co-treated with Lipopolysaccharides] results in decreased expression of FBP1 mRNA (PMID 35811015)
- [S-(1,2-dichlorovinyl)cysteine affects the susceptibility to Lipopolysaccharides] which results in increased expression of FBXO16 mRNA (PMID 35811015)
- [S-(1,2-dichlorovinyl)cysteine affects the susceptibility to Lipopolysaccharides] which results in increased expression of FBXO24 mRNA (PMID 35811015)
- [S-(1,2-dichlorovinyl)cysteine co-treated with Lipopolysaccharides] results in increased expression of FBXO30 mRNA (PMID 35811015)
- S-(1,2-dichlorovinyl)cysteine inhibits the reaction [Lipopolysaccharides results in increased expression of FBXO39 mRNA] (PMID 35811015)
- [S-(1,2-dichlorovinyl)cysteine affects the susceptibility to Lipopolysaccharides] which results in increased expression of FBXO47 mRNA (PMID 35811015)
- [S-(1,2-dichlorovinyl)cysteine affects the susceptibility to Lipopolysaccharides] which results in increased expression of FBXW10 mRNA (PMID 35811015)
- [S-(1,2-dichlorovinyl)cysteine co-treated with Lipopolysaccharides] results in increased expression of FBXW10 mRNA (PMID 35811015)
- [Acetaminophen co-treated with Lipopolysaccharides] affects the expression of FCER1G mRNA (PMID 31059760)
- [S-(1,2-dichlorovinyl)cysteine affects the susceptibility to Lipopolysaccharides] which results in increased expression of FCGBP mRNA (PMID 35811015)
- [S-(1,2-dichlorovinyl)cysteine co-treated with Lipopolysaccharides] results in decreased expression of FCGBP mRNA (PMID 35811015)
- [S-(1,2-dichlorovinyl)cysteine affects the susceptibility to Lipopolysaccharides] which results in increased expression of FCGR1A mRNA (PMID 35811015)
- [S-(1,2-dichlorovinyl)cysteine co-treated with Lipopolysaccharides] results in decreased expression of FCGR1A mRNA (PMID 35811015)
- [S-(1,2-dichlorovinyl)cysteine co-treated with Lipopolysaccharides] results in decreased expression of FCGR1CP mRNA (PMID 35811015)
- [Acetaminophen co-treated with Lipopolysaccharides] results in increased expression of FCGR2A mRNA (PMID 31059760)
- [Acetaminophen co-treated with Lipopolysaccharides] results in decreased expression of FCGR2B mRNA (PMID 31059760)
- [S-(1,2-dichlorovinyl)cysteine affects the susceptibility to Lipopolysaccharides] which results in increased expression of FCGR2B mRNA (PMID 35811015)
- [S-(1,2-dichlorovinyl)cysteine co-treated with Lipopolysaccharides] results in decreased expression of FCGR2B mRNA (PMID 35811015)
- [Acetaminophen co-treated with Lipopolysaccharides] results in increased expression of FCGR2C mRNA (PMID 31059760)
- [Acetaminophen co-treated with Lipopolysaccharides] results in decreased expression of FCGR3A mRNA (PMID 31059760)
- [S-(1,2-dichlorovinyl)cysteine affects the susceptibility to Lipopolysaccharides] which results in increased expression of FCGR3A mRNA (PMID 35811015)
- [S-(1,2-dichlorovinyl)cysteine affects the susceptibility to Lipopolysaccharides] which results in increased expression of FCRL6 mRNA (PMID 35811015)
- [S-(1,2-dichlorovinyl)cysteine co-treated with Lipopolysaccharides] results in decreased expression of FCRLB mRNA (PMID 35811015)
- [Acetaminophen co-treated with Lipopolysaccharides] results in decreased expression of FDX1 mRNA (PMID 31059760)
- S-(1,2-dichlorovinyl)cysteine inhibits the reaction [Lipopolysaccharides results in increased expression of FENDRR mRNA] (PMID 35811015)
- [S-(1,2-dichlorovinyl)cysteine affects the susceptibility to Lipopolysaccharides] which results in increased expression of FERMT1 mRNA (PMID 35811015)
- [NAT10 protein affects the susceptibility to Lipopolysaccharides] which affects the expression of FGB mRNA (PMID 35877022)
- [S-(1,2-dichlorovinyl)cysteine affects the susceptibility to Lipopolysaccharides] which results in increased expression of FGD2 mRNA (PMID 35811015)
- [S-(1,2-dichlorovinyl)cysteine affects the susceptibility to Lipopolysaccharides] which results in increased expression of FGD3 mRNA (PMID 35811015)
- [S-(1,2-dichlorovinyl)cysteine co-treated with Lipopolysaccharides] results in decreased expression of FGD3 mRNA (PMID 35811015)
- [S-(1,2-dichlorovinyl)cysteine affects the susceptibility to Lipopolysaccharides] which results in increased expression of FGD4 mRNA (PMID 35811015)
- [S-(1,2-dichlorovinyl)cysteine co-treated with Lipopolysaccharides] results in decreased expression of FGD4 mRNA (PMID 35811015)
- [S-(1,2-dichlorovinyl)cysteine affects the susceptibility to Lipopolysaccharides] which results in increased expression of FGD5 mRNA (PMID 35811015)
- [S-(1,2-dichlorovinyl)cysteine co-treated with Lipopolysaccharides] results in decreased expression of FGD5 mRNA (PMID 35811015)
- S-(1,2-dichlorovinyl)cysteine inhibits the reaction [Lipopolysaccharides results in increased expression of FGF10 mRNA] (PMID 35811015)
- [S-(1,2-dichlorovinyl)cysteine affects the susceptibility to Lipopolysaccharides] which results in increased expression of FGF10-AS1 mRNA (PMID 35811015)
- [S-(1,2-dichlorovinyl)cysteine co-treated with Lipopolysaccharides] results in increased expression of FGF10-AS1 mRNA (PMID 35811015)
- [S-(1,2-dichlorovinyl)cysteine affects the susceptibility to Lipopolysaccharides] which results in increased expression of FGF18 mRNA (PMID 35811015)
- [S-(1,2-dichlorovinyl)cysteine co-treated with Lipopolysaccharides] results in increased expression of FGF18 mRNA (PMID 35811015)
- 2'-hydroxyflavanone inhibits the reaction [Lipopolysaccharides results in increased secretion of FGF2 protein] (PMID 32800949)
- valdecoxib affects the reaction [Lipopolysaccharides results in increased secretion of FGF2 protein] (PMID 24431307)
- FGF7 protein results in decreased susceptibility to Lipopolysaccharides (PMID 14962112)
- [S-(1,2-dichlorovinyl)cysteine co-treated with Lipopolysaccharides] results in increased expression of FGF7 mRNA (PMID 35811015)
- [S-(1,2-dichlorovinyl)cysteine affects the susceptibility to Lipopolysaccharides] which results in increased expression of FGF9 mRNA (PMID 35811015)
- [S-(1,2-dichlorovinyl)cysteine co-treated with Lipopolysaccharides] results in decreased expression of FGF9 mRNA (PMID 35811015)
- [S-(1,2-dichlorovinyl)cysteine affects the susceptibility to Lipopolysaccharides] which results in increased expression of FGL1 mRNA (PMID 35811015)
- [S-(1,2-dichlorovinyl)cysteine affects the susceptibility to Lipopolysaccharides] which results in increased expression of FGL2 mRNA (PMID 35811015)
- [S-(1,2-dichlorovinyl)cysteine co-treated with Lipopolysaccharides] results in decreased expression of FGL2 mRNA (PMID 35811015)
- [NAT10 protein affects the susceptibility to Lipopolysaccharides] which affects the expression of FH mRNA (PMID 35877022)
- [S-(1,2-dichlorovinyl)cysteine co-treated with Lipopolysaccharides] results in decreased expression of FHL1 mRNA (PMID 35811015)
- [S-(1,2-dichlorovinyl)cysteine affects the susceptibility to Lipopolysaccharides] which results in increased expression of FHOD3 mRNA (PMID 35811015)
- [S-(1,2-dichlorovinyl)cysteine affects the susceptibility to Lipopolysaccharides] which results in increased expression of FILIP1 mRNA (PMID 35811015)
- [S-(1,2-dichlorovinyl)cysteine co-treated with Lipopolysaccharides] results in decreased expression of FILIP1L mRNA (PMID 35811015)
